mono-(2-ethylhexyl)phthalate (part 5 of 11)
Mus musculus, Comparative Toxicogenomics Database, MeSH C016599

- [mono-(2-ethylhexyl)phthalate co-treated with Tretinoin] results in decreased expression of GPER1 mRNA (PMID 36189433)
- [mono-(2-ethylhexyl)phthalate co-treated with Tretinoin] results in increased expression of GPR157 mRNA (PMID 36189433)
- [mono-(2-ethylhexyl)phthalate co-treated with Tretinoin] results in decreased expression of GPR20 mRNA (PMID 36189433)
- [mono-(2-ethylhexyl)phthalate co-treated with Tretinoin] results in increased expression of GPR55 mRNA (PMID 36189433)
- [mono-(2-ethylhexyl)phthalate co-treated with Tretinoin] results in decreased expression of GPR88 mRNA (PMID 36189433)
- [mono-(2-ethylhexyl)phthalate co-treated with Tretinoin] results in increased expression of GPRC5A mRNA (PMID 36189433)
- [mono-(2-ethylhexyl)phthalate co-treated with Tretinoin] results in increased expression of GPT2 mRNA (PMID 36189433)
- [monoethyl phthalate co-treated with mono-(2-ethylhexyl)phthalate co-treated with mono-isobutyl phthalate co-treated with monoisononylphthalate co-treated with mono-benzyl phthalate] results in decreased expression of GPX1 mRNA (PMID 31884101)
- Selenomethionine inhibits the reaction [mono-(2-ethylhexyl)phthalate results in decreased activity of GPX1 protein] (PMID 20659492)
- Sodium Selenite inhibits the reaction [mono-(2-ethylhexyl)phthalate results in decreased activity of GPX1 protein] (PMID 20659492)
- ferrostatin-1 inhibits the reaction [mono-(2-ethylhexyl)phthalate results in decreased expression of GPX4 protein] (PMID 34863575, 38050670)
- HIF1A gene mutant form inhibits the reaction [mono-(2-ethylhexyl)phthalate results in decreased expression of GPX4 protein] (PMID 34863575)
- Melatonin inhibits the reaction [mono-(2-ethylhexyl)phthalate results in increased expression of GPX4 mRNA] (PMID 37975621)
- Melatonin inhibits the reaction [mono-(2-ethylhexyl)phthalate results in increased expression of GPX4 protein] (PMID 37975621)
- selenomethylselenocysteine inhibits the reaction [mono-(2-ethylhexyl)phthalate results in decreased expression of GPX4 protein] (PMID 39360521)
- [monoethyl phthalate co-treated with mono-(2-ethylhexyl)phthalate co-treated with monobutyl phthalate co-treated with monoisononylphthalate co-treated with mono-isobutyl phthalate co-treated with mono-benzyl phthalate] affects the expression of GPX7 mRNA (PMID 39752319)
- [mono-(2-ethylhexyl)phthalate co-treated with Tretinoin] results in decreased expression of GREM1 mRNA (PMID 36189433)
- [monoethyl phthalate co-treated with mono-(2-ethylhexyl)phthalate co-treated with monobutyl phthalate co-treated with monoisononylphthalate co-treated with mono-isobutyl phthalate co-treated with mono-benzyl phthalate] affects the expression of GREM1 mRNA (PMID 39752319)
- [mono-(2-ethylhexyl)phthalate co-treated with Tretinoin] results in decreased expression of GREM2 mRNA (PMID 36189433)
- [mono-(2-ethylhexyl)phthalate co-treated with Tretinoin] results in decreased expression of GRID2 mRNA (PMID 36189433)
- [mono-(2-ethylhexyl)phthalate co-treated with Tretinoin] results in increased expression of GRIK3 mRNA (PMID 36189433)
- [mono-(2-ethylhexyl)phthalate co-treated with Tretinoin] results in increased expression of GRIK4 mRNA (PMID 36189433)
- [mono-(2-ethylhexyl)phthalate co-treated with Tretinoin] results in decreased expression of GRIN2C mRNA (PMID 36189433)
- [mono-(2-ethylhexyl)phthalate co-treated with Tretinoin] results in decreased expression of GRM7 mRNA (PMID 36189433)
- arginyl-2,'6'-dimethyltyrosyl-lysyl-phenylalaninamide inhibits the reaction [mono-(2-ethylhexyl)phthalate results in increased expression of GRP78 protein] (PMID 37979351)
- [mono-(2-ethylhexyl)phthalate co-treated with Tretinoin] results in increased expression of GSDME mRNA (PMID 36189433)
- [monoethyl phthalate co-treated with mono-(2-ethylhexyl)phthalate co-treated with mono-isobutyl phthalate co-treated with monoisononylphthalate co-treated with mono-benzyl phthalate] results in increased expression of GSR mRNA (PMID 31884101)
- [mono-(2-ethylhexyl)phthalate co-treated with Tretinoin] results in increased expression of GSTT3 mRNA (PMID 36189433)
- [mono-(2-ethylhexyl)phthalate co-treated with Tretinoin] results in decreased expression of GTF2A1L mRNA (PMID 36189433)
- [mono-(2-ethylhexyl)phthalate co-treated with Tretinoin] results in decreased expression of GUCY2G mRNA (PMID 36189433)
- [mono-(2-ethylhexyl)phthalate co-treated with Tretinoin] results in decreased expression of GZMA mRNA (PMID 36189433)
- [monoethyl phthalate co-treated with mono-(2-ethylhexyl)phthalate co-treated with monobutyl phthalate co-treated with monoisononylphthalate co-treated with mono-isobutyl phthalate co-treated with mono-benzyl phthalate] affects the expression of H1F4 mRNA (PMID 39752319)
- [mono-(2-ethylhexyl)phthalate co-treated with Tretinoin] results in decreased expression of H2-AB1 mRNA (PMID 36189433)
- [monoethyl phthalate co-treated with mono-(2-ethylhexyl)phthalate co-treated with monobutyl phthalate co-treated with monoisononylphthalate co-treated with mono-isobutyl phthalate co-treated with mono-benzyl phthalate] affects the expression of H2AC10 mRNA (PMID 39752319)
- [monoethyl phthalate co-treated with mono-(2-ethylhexyl)phthalate co-treated with monobutyl phthalate co-treated with monoisononylphthalate co-treated with mono-isobutyl phthalate co-treated with mono-benzyl phthalate] affects the expression of H2AX mRNA (PMID 39752319)
- [mono-(2-ethylhexyl)phthalate co-treated with Tretinoin] results in decreased expression of H2-EB1 mRNA (PMID 36189433)
- [mono-(2-ethylhexyl)phthalate co-treated with Tretinoin] results in increased expression of H2-Q2 mRNA (PMID 36189433)
- [mono-(2-ethylhexyl)phthalate co-treated with Tretinoin] results in increased expression of H2-Q6 mRNA (PMID 36189433)
- [mono-(2-ethylhexyl)phthalate co-treated with Tretinoin] results in increased expression of H2-Q7 mRNA (PMID 36189433)
- [monoethyl phthalate co-treated with mono-(2-ethylhexyl)phthalate co-treated with monobutyl phthalate co-treated with monoisononylphthalate co-treated with mono-isobutyl phthalate co-treated with mono-benzyl phthalate] affects the expression of H3C3 mRNA (PMID 39752319)
- [mono-(2-ethylhexyl)phthalate co-treated with Tretinoin] results in increased expression of HAL mRNA (PMID 36189433)
- [mono-(2-ethylhexyl)phthalate co-treated with Tretinoin] results in decreased expression of HAMP2 mRNA (PMID 36189433)
- [mono-(2-ethylhexyl)phthalate co-treated with Tretinoin] results in increased expression of HAO2 mRNA (PMID 36189433)
- [mono-(2-ethylhexyl)phthalate co-treated with Tretinoin] results in decreased expression of HAP1 mRNA (PMID 36189433)
- [mono-(2-ethylhexyl)phthalate co-treated with Tretinoin] results in decreased expression of HAS2 mRNA (PMID 36189433)
- [mono-(2-ethylhexyl)phthalate co-treated with Tretinoin] results in decreased expression of HECW1 mRNA (PMID 36189433)
- [mono-(2-ethylhexyl)phthalate co-treated with Tretinoin] results in increased expression of HEPACAM mRNA (PMID 36189433)
- [mono-(2-ethylhexyl)phthalate co-treated with Tretinoin] results in decreased expression of HEPHL1 mRNA (PMID 36189433)
- [mono-(2-ethylhexyl)phthalate co-treated with Tretinoin] results in decreased expression of HES5 mRNA (PMID 36189433)
- [monoethyl phthalate co-treated with mono-(2-ethylhexyl)phthalate co-treated with monobutyl phthalate co-treated with monoisononylphthalate co-treated with mono-isobutyl phthalate co-treated with mono-benzyl phthalate] affects the expression of HEYL mRNA (PMID 39752319)
- [mono-(2-ethylhexyl)phthalate co-treated with Tretinoin] results in decreased expression of HHATL mRNA (PMID 36189433)
- [mono-(2-ethylhexyl)phthalate co-treated with Tretinoin] results in increased expression of HIC1 mRNA (PMID 36189433)
- HIF1A gene mutant form inhibits the reaction [mono-(2-ethylhexyl)phthalate results in increased expression of SLC7A11 protein] (PMID 34863575)
- HIF1A gene mutant form results in decreased susceptibility to mono-(2-ethylhexyl)phthalate (PMID 34863575)
- mono-(2-ethylhexyl)phthalate promotes the reaction [HIF1A protein binds to HMOX1 promoter] (PMID 34863575)
- mono-(2-ethylhexyl)phthalate results in increased expression of and results in increased stability of and affects the localization of HIF1A protein (PMID 34863575)
- [mono-(2-ethylhexyl)phthalate co-treated with Tretinoin] results in increased expression of HIVEP1 mRNA (PMID 36189433)
- [mono-(2-ethylhexyl)phthalate co-treated with Tretinoin] results in decreased expression of HKDC1 mRNA (PMID 36189433)
- METTL3 protein promotes the reaction [mono-(2-ethylhexyl)phthalate results in increased expression of and results in increased methylation of HMBOX1 protein] (PMID 36174712)
- mono-(2-ethylhexyl)phthalate results in increased expression of and results in increased methylation of HMBOX1 protein (PMID 36174712)
- [mono-(2-ethylhexyl)phthalate co-treated with Tretinoin] results in decreased expression of HMCN2 mRNA (PMID 36189433)
- [mono-(2-ethylhexyl)phthalate co-treated with Tretinoin] results in increased expression of HMGA2 mRNA (PMID 36189433)
- [monoethyl phthalate co-treated with mono-(2-ethylhexyl)phthalate co-treated with monobutyl phthalate co-treated with monoisononylphthalate co-treated with mono-isobutyl phthalate co-treated with mono-benzyl phthalate] affects the expression of HMGB2 mRNA (PMID 39752319)
- [Genistein co-treated with mono-(2-ethylhexyl)phthalate] results in increased expression of HMGCR mRNA (PMID 27181934)
- [Diethylhexyl Phthalate results in increased abundance of mono-(2-ethylhexyl)phthalate] which results in increased expression of HMGCS2 mRNA (PMID 38730545)
- [mono-(2-ethylhexyl)phthalate co-treated with Tretinoin] results in increased expression of HMGCS2 mRNA (PMID 36189433)
- [monoethyl phthalate co-treated with mono-(2-ethylhexyl)phthalate co-treated with monobutyl phthalate co-treated with monoisononylphthalate co-treated with mono-isobutyl phthalate co-treated with mono-benzyl phthalate] affects the expression of HMMR mRNA (PMID 39752319)
- Acetylcysteine inhibits the reaction [mono-(2-ethylhexyl)phthalate results in increased expression of HMOX1 protein] (PMID 37692514, 39307383)
- epigallocatechin gallate inhibits the reaction [mono-(2-ethylhexyl)phthalate results in increased expression of HMOX1 protein] (PMID 37286014)
- ferrostatin-1 inhibits the reaction [mono-(2-ethylhexyl)phthalate results in increased expression of HMOX1 protein] (PMID 34863575)
- Melatonin inhibits the reaction [mono-(2-ethylhexyl)phthalate results in increased expression of HMOX1 mRNA] (PMID 37975621)
- Melatonin inhibits the reaction [mono-(2-ethylhexyl)phthalate results in increased expression of HMOX1 protein] (PMID 37975621)
- Ru 360 inhibits the reaction [mono-(2-ethylhexyl)phthalate results in increased expression of HMOX1 protein] (PMID 39307383)
- selenomethylselenocysteine inhibits the reaction [mono-(2-ethylhexyl)phthalate results in decreased expression of HMOX1 protein] (PMID 39360521)
- [monoethyl phthalate co-treated with mono-(2-ethylhexyl)phthalate co-treated with monobutyl phthalate co-treated with monoisononylphthalate co-treated with mono-isobutyl phthalate co-treated with mono-benzyl phthalate] affects the expression of HNRNPA1 mRNA (PMID 39752319)
- [mono-(2-ethylhexyl)phthalate co-treated with Tretinoin] results in increased expression of HORMAD1 mRNA (PMID 36189433)
- [mono-(2-ethylhexyl)phthalate co-treated with Tretinoin] results in increased expression of HOTAIRM1 mRNA (PMID 36189433)
- [mono-(2-ethylhexyl)phthalate co-treated with Tretinoin] results in increased expression of HOXA1 mRNA (PMID 36189433)
- mono-(2-ethylhexyl)phthalate inhibits the reaction [Vitamin A results in increased expression of HOXA1 mRNA] (PMID 27532513)
- [mono-(2-ethylhexyl)phthalate co-treated with Tretinoin] results in increased expression of HOXA2 mRNA (PMID 36189433)
- [mono-(2-ethylhexyl)phthalate co-treated with Tretinoin] results in increased expression of HOXA3 mRNA (PMID 36189433)
- [mono-(2-ethylhexyl)phthalate co-treated with Tretinoin] results in increased expression of HOXA4 mRNA (PMID 36189433)
- [mono-(2-ethylhexyl)phthalate co-treated with Tretinoin] results in increased expression of HOXA5 mRNA (PMID 36189433)
- [mono-(2-ethylhexyl)phthalate co-treated with Tretinoin] results in increased expression of HOXA6 mRNA (PMID 36189433)
- [mono-(2-ethylhexyl)phthalate co-treated with Tretinoin] results in increased expression of HOXAAS3 mRNA (PMID 36189433)
- [mono-(2-ethylhexyl)phthalate co-treated with Tretinoin] results in increased expression of HOXB1 mRNA (PMID 36189433)
- [mono-(2-ethylhexyl)phthalate co-treated with Tretinoin] results in increased expression of HOXB3 mRNA (PMID 36189433)
- [mono-(2-ethylhexyl)phthalate co-treated with Tretinoin] results in increased expression of HOXB4 mRNA (PMID 36189433)
- [mono-(2-ethylhexyl)phthalate co-treated with Tretinoin] results in increased expression of HOXB5 mRNA (PMID 36189433)
- [monoethyl phthalate co-treated with mono-(2-ethylhexyl)phthalate co-treated with monobutyl phthalate co-treated with monoisononylphthalate co-treated with mono-isobutyl phthalate co-treated with mono-benzyl phthalate] results in increased expression of HP mRNA (PMID 39150890)
- [mono-(2-ethylhexyl)phthalate co-treated with Tretinoin] results in increased expression of HPCA mRNA (PMID 36189433)
- [monoethyl phthalate co-treated with mono-(2-ethylhexyl)phthalate co-treated with monobutyl phthalate co-treated with monoisononylphthalate co-treated with mono-isobutyl phthalate co-treated with mono-benzyl phthalate] affects the expression of HPGD mRNA (PMID 39752319)
- [mono-(2-ethylhexyl)phthalate co-treated with Tretinoin] results in increased expression of HRASLS mRNA (PMID 36189433)
- [mono-(2-ethylhexyl)phthalate co-treated with Tretinoin] results in decreased expression of HRH1 mRNA (PMID 36189433)
- [mono-(2-ethylhexyl)phthalate co-treated with Tretinoin] results in decreased expression of HRK mRNA (PMID 36189433)
- [mono-(2-ethylhexyl)phthalate co-treated with Tretinoin] results in decreased expression of HSD11B2 mRNA (PMID 36189433)
- [mono-(2-ethylhexyl)phthalate co-treated with Tretinoin] results in decreased expression of HSD17B1 mRNA (PMID 36189433)
- [monoethyl phthalate co-treated with mono-(2-ethylhexyl)phthalate co-treated with mono-isobutyl phthalate co-treated with monoisononylphthalate co-treated with mono-benzyl phthalate] results in decreased expression of HSD17B1 mRNA (PMID 31884101)
- [mono-(2-ethylhexyl)phthalate co-treated with Tretinoin] results in decreased expression of HSD17B2 mRNA (PMID 36189433)
- [mono-(2-ethylhexyl)phthalate co-treated with Tretinoin] results in decreased expression of HSD17B3 mRNA (PMID 36189433)
- [monoethyl phthalate co-treated with mono-(2-ethylhexyl)phthalate co-treated with monobutyl phthalate co-treated with monoisononylphthalate co-treated with mono-isobutyl phthalate co-treated with mono-benzyl phthalate] results in decreased expression of HSD3B1 mRNA (PMID 39150890)
- [monoethyl phthalate co-treated with mono-(2-ethylhexyl)phthalate co-treated with mono-isobutyl phthalate co-treated with monoisononylphthalate co-treated with mono-benzyl phthalate] results in decreased expression of HSD3B1 mRNA (PMID 31884101)
- Colforsin inhibits the reaction [[monobutyl phthalate co-treated with mono-benzyl phthalate co-treated with mono-(2-ethylhexyl)phthalate co-treated with monoisononylphthalate] results in decreased expression of HSD3B2 mRNA] (PMID 31015488)
- [monobutyl phthalate co-treated with mono-benzyl phthalate co-treated with mono-(2-ethylhexyl)phthalate co-treated with monoisononylphthalate] results in decreased expression of HSD3B2 mRNA (PMID 31015488)
- 7-methyl-5-(1-((3-(trifluoromethyl)phenyl)acetyl)-2,3-dihydro-1H-indol-5-yl)-7H-pyrrolo(2,3-d)pyrimidin-4-amine inhibits the reaction [mono-(2-ethylhexyl)phthalate results in increased expression of HSPA5 protein] (PMID 37979351)
- [mono-(2-ethylhexyl)phthalate co-treated with Tretinoin] results in decreased expression of HTR1B mRNA (PMID 36189433)
- [mono-(2-ethylhexyl)phthalate co-treated with Tretinoin] results in increased expression of HTR6 mRNA (PMID 36189433)
- [mono-(2-ethylhexyl)phthalate co-treated with Tretinoin] results in decreased expression of HTRA1 mRNA (PMID 36189433)
- [mono-(2-ethylhexyl)phthalate co-treated with Tretinoin] results in decreased expression of IFI203 mRNA (PMID 36189433)
- [mono-(2-ethylhexyl)phthalate co-treated with Tretinoin] results in decreased expression of IFITM10 mRNA (PMID 36189433)
- mono-(2-ethylhexyl)phthalate inhibits the reaction [[Lipopolysaccharides co-treated with IFNG protein] results in increased expression of IL1B mRNA] (PMID 29718165)
- mono-(2-ethylhexyl)phthalate inhibits the reaction [[Lipopolysaccharides co-treated with IFNG protein] results in increased expression of MARCO mRNA] (PMID 29718165)
- mono-(2-ethylhexyl)phthalate inhibits the reaction [[Lipopolysaccharides co-treated with IFNG protein] results in increased expression of MMP9 mRNA] (PMID 29718165)
- mono-(2-ethylhexyl)phthalate inhibits the reaction [[Lipopolysaccharides co-treated with IFNG protein] results in increased expression of NOS2 mRNA] (PMID 29718165)
- mono-(2-ethylhexyl)phthalate promotes the reaction [[Lipopolysaccharides co-treated with IFNG protein] results in increased expression of IL6 mRNA] (PMID 29718165)
- mono-(2-ethylhexyl)phthalate promotes the reaction [[Lipopolysaccharides co-treated with IFNG protein] results in increased expression of TNF mRNA] (PMID 29718165)
- [monoethyl phthalate co-treated with mono-(2-ethylhexyl)phthalate co-treated with monobutyl phthalate co-treated with monoisononylphthalate co-treated with mono-isobutyl phthalate co-treated with mono-benzyl phthalate] affects the expression of IGFBP2 mRNA (PMID 39752319)
- [mono-(2-ethylhexyl)phthalate co-treated with Tretinoin] results in increased expression of IGFBP6 mRNA (PMID 36189433)
- [mono-(2-ethylhexyl)phthalate co-treated with Tretinoin] results in decreased expression of IGHA mRNA (PMID 36189433)
- [mono-(2-ethylhexyl)phthalate co-treated with Tretinoin] results in decreased expression of IGHD mRNA (PMID 36189433)
- [mono-(2-ethylhexyl)phthalate co-treated with Tretinoin] results in decreased expression of IGHE mRNA (PMID 36189433)
- [mono-(2-ethylhexyl)phthalate co-treated with Tretinoin] results in decreased expression of IGHM mRNA (PMID 36189433)
- [mono-(2-ethylhexyl)phthalate co-treated with Tretinoin] results in decreased expression of IGLON5 mRNA (PMID 36189433)
- [mono-(2-ethylhexyl)phthalate co-treated with Tretinoin] results in increased expression of IHO1 mRNA (PMID 36189433)
- epigallocatechin gallate inhibits the reaction [mono-(2-ethylhexyl)phthalate results in increased expression of IL10 protein] (PMID 37286014)
- 4-phenylbutyric acid inhibits the reaction [mono-(2-ethylhexyl)phthalate results in increased expression of IL1B protein] (PMID 37692514)
- Acetylcysteine inhibits the reaction [mono-(2-ethylhexyl)phthalate results in increased expression of IL1B protein] (PMID 37692514)
- epigallocatechin gallate inhibits the reaction [mono-(2-ethylhexyl)phthalate results in increased expression of IL1B protein] (PMID 37286014)
- Toyocamycin inhibits the reaction [mono-(2-ethylhexyl)phthalate results in increased expression of IL1B protein] (PMID 37692514)
- [mono-(2-ethylhexyl)phthalate co-treated with Tretinoin] results in increased expression of IL1RAPL1 mRNA (PMID 36189433)
- [mono-(2-ethylhexyl)phthalate co-treated with Tretinoin] results in decreased expression of IL22RA1 mRNA (PMID 36189433)
- [monoethyl phthalate co-treated with mono-(2-ethylhexyl)phthalate co-treated with monobutyl phthalate co-treated with monoisononylphthalate co-treated with mono-isobutyl phthalate co-treated with mono-benzyl phthalate] affects the expression of IL25 mRNA (PMID 39752319)
- [mono-(2-ethylhexyl)phthalate co-treated with Tretinoin] results in increased expression of IL27RA mRNA (PMID 36189433)
- [mono-(2-ethylhexyl)phthalate co-treated with Tretinoin] results in increased expression of IL33 mRNA (PMID 36189433)
- [mono-(2-ethylhexyl)phthalate co-treated with Tretinoin] results in increased expression of IL34 mRNA (PMID 36189433)
- [mono-(2-ethylhexyl)phthalate co-treated with Tretinoin] results in decreased expression of IL9R mRNA (PMID 36189433)
- [monoethyl phthalate co-treated with mono-(2-ethylhexyl)phthalate co-treated with monobutyl phthalate co-treated with monoisononylphthalate co-treated with mono-isobutyl phthalate co-treated with mono-benzyl phthalate] affects the expression of INCENP mRNA (PMID 39752319)
- [mono-(2-ethylhexyl)phthalate co-treated with Tretinoin] results in decreased expression of INPP4B mRNA (PMID 36189433)
- mono-(2-ethylhexyl)phthalate inhibits the reaction [INS protein results in increased phosphorylation of IRS1 protein] (PMID 31009676)
- 2-(4-morpholinyl)-8-phenyl-4H-1-benzopyran-4-one inhibits the reaction [mono-(2-ethylhexyl)phthalate promotes the reaction [INS1 protein results in increased uptake of Glucose]] (PMID 25543134)
- Akt-I-1,2 compound inhibits the reaction [mono-(2-ethylhexyl)phthalate promotes the reaction [INS1 protein results in increased uptake of Glucose]] (PMID 25543134)
- Cytochalasin B inhibits the reaction [mono-(2-ethylhexyl)phthalate promotes the reaction [INS1 protein results in increased uptake of Glucose]] (PMID 25543134)
- [INS1 protein co-treated with mono-(2-ethylhexyl)phthalate] results in decreased expression of IRS1 protein (PMID 31009676)
- mono-(2-ethylhexyl)phthalate affects the reaction [[Dexamethasone co-treated with 1-Methyl-3-isobutylxanthine co-treated with INS1 protein] affects the expression of PPARG mRNA] (PMID 28921615)
- mono-(2-ethylhexyl)phthalate promotes the reaction [INS1 protein results in increased uptake of Glucose] (PMID 25543134)
- Wortmannin inhibits the reaction [mono-(2-ethylhexyl)phthalate promotes the reaction [INS1 protein results in increased uptake of Glucose]] (PMID 25543134)
- [mono-(2-ethylhexyl)phthalate co-treated with Tretinoin] results in increased expression of INSC mRNA (PMID 36189433)
- [Genistein co-treated with mono-(2-ethylhexyl)phthalate] results in decreased expression of INSL3 mRNA (PMID 27181934)
- [mono-(2-ethylhexyl)phthalate co-treated with Tretinoin] results in increased expression of IQCH mRNA (PMID 36189433)
- [mono-(2-ethylhexyl)phthalate co-treated with Tretinoin] results in decreased expression of IQSEC3 mRNA (PMID 36189433)
- [mono-(2-ethylhexyl)phthalate co-treated with Tretinoin] results in decreased expression of IQUB mRNA (PMID 36189433)
- [monoethyl phthalate co-treated with mono-(2-ethylhexyl)phthalate co-treated with monobutyl phthalate co-treated with monoisononylphthalate co-treated with mono-isobutyl phthalate co-treated with mono-benzyl phthalate] affects the expression of IRF2BPL mRNA (PMID 39752319)
- [mono-(2-ethylhexyl)phthalate co-treated with Tretinoin] results in decreased expression of IRS4 mRNA (PMID 36189433)
- [mono-(2-ethylhexyl)phthalate co-treated with Tretinoin] results in decreased expression of ISG15 mRNA (PMID 36189433)
- [mono-(2-ethylhexyl)phthalate co-treated with Tretinoin] results in increased expression of ITGA3 mRNA (PMID 36189433)
- [mono-(2-ethylhexyl)phthalate co-treated with Tretinoin] results in decreased expression of ITGA4 mRNA (PMID 36189433)
- [monoethyl phthalate co-treated with mono-(2-ethylhexyl)phthalate co-treated with monobutyl phthalate co-treated with monoisononylphthalate co-treated with mono-isobutyl phthalate co-treated with mono-benzyl phthalate] affects the expression of ITGA6 mRNA (PMID 39752319)
- [mono-(2-ethylhexyl)phthalate co-treated with Tretinoin] results in decreased expression of ITIH3 mRNA (PMID 36189433)
- [mono-(2-ethylhexyl)phthalate co-treated with Tretinoin] results in increased expression of ITIH6 mRNA (PMID 36189433)
- [mono-(2-ethylhexyl)phthalate co-treated with Tretinoin] results in increased expression of ITPKB mRNA (PMID 36189433)
- [monoethyl phthalate co-treated with mono-(2-ethylhexyl)phthalate co-treated with monobutyl phthalate co-treated with monoisononylphthalate co-treated with mono-isobutyl phthalate co-treated with mono-benzyl phthalate] affects the expression of IZUMO4 mRNA (PMID 39752319)
- [mono-(2-ethylhexyl)phthalate co-treated with Tretinoin] results in decreased expression of JAM2 mRNA (PMID 36189433)
- [monoethyl phthalate co-treated with mono-(2-ethylhexyl)phthalate co-treated with monobutyl phthalate co-treated with monoisononylphthalate co-treated with mono-isobutyl phthalate co-treated with mono-benzyl phthalate] affects the expression of JAM3 mRNA (PMID 39752319)
- 1-(5-Isoquinolinesulfonyl)-2-Methylpiperazine inhibits the reaction [mono-(2-ethylhexyl)phthalate results in increased expression of JUNB mRNA] (PMID 8764118)
- Lycopene inhibits the reaction [mono-(2-ethylhexyl)phthalate results in decreased expression of JUP protein] (PMID 36087924)
- [monoethyl phthalate co-treated with mono-(2-ethylhexyl)phthalate co-treated with monobutyl phthalate co-treated with monoisononylphthalate co-treated with mono-isobutyl phthalate co-treated with mono-benzyl phthalate] affects the expression of KAT2B mRNA (PMID 39752319)
- [mono-(2-ethylhexyl)phthalate co-treated with Tretinoin] results in decreased expression of KAZALD1 mRNA (PMID 36189433)
- [mono-(2-ethylhexyl)phthalate co-treated with Tretinoin] results in decreased expression of KCNA1 mRNA (PMID 36189433)
- [mono-(2-ethylhexyl)phthalate co-treated with Tretinoin] results in increased expression of KCNA2 mRNA (PMID 36189433)
- [mono-(2-ethylhexyl)phthalate co-treated with Tretinoin] results in decreased expression of KCNC2 mRNA (PMID 36189433)
- [mono-(2-ethylhexyl)phthalate co-treated with Tretinoin] results in decreased expression of KCNE1 mRNA (PMID 36189433)
- [mono-(2-ethylhexyl)phthalate co-treated with Tretinoin] results in decreased expression of KCNG2 mRNA (PMID 36189433)
- [mono-(2-ethylhexyl)phthalate co-treated with Tretinoin] results in decreased expression of KCNH1 mRNA (PMID 36189433)
- [mono-(2-ethylhexyl)phthalate co-treated with Tretinoin] results in decreased expression of KCNH5 mRNA (PMID 36189433)
- [mono-(2-ethylhexyl)phthalate co-treated with Tretinoin] results in decreased expression of KCNIP2 mRNA (PMID 36189433)
- [mono-(2-ethylhexyl)phthalate co-treated with Tretinoin] results in increased expression of KCNJ5 mRNA (PMID 36189433)
- [monoethyl phthalate co-treated with mono-(2-ethylhexyl)phthalate co-treated with monobutyl phthalate co-treated with monoisononylphthalate co-treated with mono-isobutyl phthalate co-treated with mono-benzyl phthalate] affects the expression of KCNK1 mRNA (PMID 39752319)
- [mono-(2-ethylhexyl)phthalate co-treated with Tretinoin] results in decreased expression of KCNMB1 mRNA (PMID 36189433)
- [mono-(2-ethylhexyl)phthalate co-treated with Tretinoin] results in decreased expression of KCNMB4 mRNA (PMID 36189433)
- [mono-(2-ethylhexyl)phthalate co-treated with Tretinoin] results in decreased expression of KCNMB4OS2 mRNA (PMID 36189433)
- [mono-(2-ethylhexyl)phthalate co-treated with Tretinoin] results in decreased expression of KCNN2 mRNA (PMID 36189433)
- [mono-(2-ethylhexyl)phthalate co-treated with Tretinoin] results in decreased expression of KCNS2 mRNA (PMID 36189433)
- [mono-(2-ethylhexyl)phthalate co-treated with Tretinoin] results in decreased expression of KCNT1 mRNA (PMID 36189433)
- [mono-(2-ethylhexyl)phthalate co-treated with Tretinoin] results in decreased expression of KCNU1 mRNA (PMID 36189433)
- [monoethyl phthalate co-treated with mono-(2-ethylhexyl)phthalate co-treated with monobutyl phthalate co-treated with monoisononylphthalate co-treated with mono-isobutyl phthalate co-treated with mono-benzyl phthalate] affects the expression of KCTD14 mRNA (PMID 39752319)
- [monoethyl phthalate co-treated with mono-(2-ethylhexyl)phthalate co-treated with monobutyl phthalate co-treated with monoisononylphthalate co-treated with mono-isobutyl phthalate co-treated with mono-benzyl phthalate] affects the expression of KDELR2 mRNA (PMID 39752319)
- [mono-(2-ethylhexyl)phthalate co-treated with Tretinoin] results in decreased expression of KHDC1A mRNA (PMID 36189433)
- [mono-(2-ethylhexyl)phthalate co-treated with Tretinoin] results in decreased expression of KHDC1C mRNA (PMID 36189433)
- [monoethyl phthalate co-treated with mono-(2-ethylhexyl)phthalate co-treated with monobutyl phthalate co-treated with monoisononylphthalate co-treated with mono-isobutyl phthalate co-treated with mono-benzyl phthalate] affects the expression of KIF15 mRNA (PMID 39752319)
- [monoethyl phthalate co-treated with mono-(2-ethylhexyl)phthalate co-treated with monobutyl phthalate co-treated with monoisononylphthalate co-treated with mono-isobutyl phthalate co-treated with mono-benzyl phthalate] affects the expression of KIF5B mRNA (PMID 39752319)
